Families of one transporter superfamily:

1.C.50 - The Amyloid β-Protein Peptide (AβPP) Family8.A.77 - The Sheddase (Sheddase) Family
8.A.180 - The Retinol-binding protein (RBP) Family
8.B.13 - The Sea Anemone Peptide Toxin Class 2 (Kalicludine) Family

Name of this entry: Protease Inhibitor-like (PI-l) Superfamily (Transporter Classification Database).